Automatic matches of the figure's words to Homo sapiens gene names (unchecked): ATF4, EGFR, BAP1, SLC3A2, SLC7A11, ACSL4, HMGCR, STEAP3, GCH1, GC, GPX4, SP1, LCN2, TRIT1, DHODH

Caption: Overview of key pathways and molecular regulators involved in ferroptosis, an iron dependent form of regulated cell death marked by the accumulation of ROS. Iron metabolism increases the labile iron pool (Fe2+), which drives LPO through Fenton reactions. The System Xc− antiporter, composed of SLC7A11 and SLC3A2, imports cystine in exchange for glutamate, enabling the synthesis of GSH, a crucial antioxidant that supports GPX4 function. GPX4 protects cells from ferroptosis by converting toxic lipid hydroperoxides (Lipid-OOH) into non-toxic lipid-alcohols (Lipid-OH). Enzymes such as ACSL4, LPCAT3 and LOXs facilitate phospholipid peroxidation, enhancing ferroptosis. Ferritin degradation (ferritinophagy) releases free iron, enhancing sensitivity to ferroptotic cell death. In mitochondria, DHODH reduces CoQ to CoQH2, providing an additional defense against lipid peroxidation, particularly when GPX4 activity is impaired. In the cytosol, the GCH1/BH4 axis offers a GPX4-independent antioxidant pathway, where BH4 synthesis helps suppress lipid peroxidation and ferroptosis. Small molecules (for example, erastin and RSL3) and regulatory proteins (for example, FSP1, NRF2 and p53) modulate ferroptotic signaling through various mechanisms, including GSH depletion and GPX4 inhibition. ROS, reactive oxygen species; LPO, lipid peroxidation; GSH, reduced glutathione; GPX4, glutathione peroxidase 4; LOX, lipoxygenase; DHODH, dihydroorotate dehydrogenase; CoQ10, Coenzyme Q10; COX, cyclooxygenase
Paper: Harnessing ferroptosis for cancer therapy: Mechanisms and therapeutic strategies (Review). Nabil Mouawad, et al. Oncol Rep. 2026 Jan;55(1). PMC12676210, F1
Pathway figure: Key pathways and molecular regulators involved in ferroptosis, an iron dependent form of regulated cell death marked by the accumulation of ROS
